Curated chemical-gene interactions, Comparative Toxicogenomics Database
Organism: Mus musculus

Effects on cell and tissue processes:
- [Zearalenone affects metabolic process] which results in increased abundance of the compound, in Liver (PMID 34537261)

Compound: 3-methoxy-4-hydroxyphenylglycol sulfate (MeSH C030284)
